TSPY-like 1
KEGG ortholog K11284
Symbol: TSPYL1

Diseases
  Sudden infant death with dysgenesis of the testes syndrome (H02174)

Functional classification
  KEGG Orthology (KO) > Brite Hierarchies > Protein families: genetic information processing > Chromosome and associated proteins
  Chromosome and associated proteins > Eukaryotic type > Nucleosome assembly factors > Histone chaperones > NAPs (Nucleosome assembly proteins)

Genes in model organisms
  Homo sapiens (human): TSPY10, 124905613, 124905614, 124905618, 124905619, 124905623, 124905624, 124905625, 124905626, 124905627, 124905628, 124905629, 124908978, 124908980, 124909015, 124909293, 124909294, 128966595, 128966655, TSPY2, TSPY1, TSPYL1, TSPY9, TSPY3, TSPY4, TSPY8
  Mus musculus (house mouse): Tspyl1
  Rattus norvegicus (rat): Tspy1, Tspyl1

References
  Schnieders F et al. Testis-specific protein, Y-encoded (TSPY) expression in testicular tissues. Hum Mol Genet 5:1801-7 (1996) PMID:8923009
